Protein complexes predicted from mass spectrometry experiments, hu.MAP 3.0, confidence level 1 of 6 (1 is the highest)
Organism: Homo sapiens

Complex 01760.1: C2CD2L, PCDHB16
Complex 01761.1: ARL6IP4, CWC25, DDX41
Complex 01762.1: CTSA, GLB1, KHK
Complex 01763.1: TATDN1, GUF1, ABHD11, MRM2
Complex 01764.1: OSBPL9, OSBPL11
Complex 01765.1: ERC2, PLXNA2, MFAP4, LOXL1, RTN4RL2
Complex 01766.1: NDUFB4, LIFR
Complex 01767.1: CYS1, Q8WV35, RTEL1
Complex 01768.1: PSAPL1, PRSS16
Complex 01769.1: HRNR, SERPINB12
Complex 01770.1: UBXN1, MARCHF7
Complex 01771.1: NDUFB8, PRRT2
Complex 01772.1: PNLIP, ETNK1
Complex 01773.1: MPZL3, GCNT2, TMEM79
Complex 01774.1: PMCH, MIB2, RARRES2
Complex 01775.1: B3GAT3, PIGG
Complex 01776.1: P0C5Z0, CCDC71L, ZNF335
Complex 01777.1: CINP, AIRIM
Complex 01778.1: SPATA1, TLK2, TLK1
Complex 01779.1: GORAB, MARF1
Complex 01780.1: MAGEB16, TSPYL4
Complex 01781.1: MRPS27, METTL17, AURKAIP1
Complex 01782.1: MEOX1, MEOX2
Complex 01783.1: RUNX1, RUNX3, RUNX2, CBFB, FBXW12
Complex 01784.1: LRRC59, RNF185
Complex 01785.1: FUT1, SCNN1A
Complex 01786.1: ICAM1, NAXD, NMNAT2
Complex 01787.1: FOXO6, YWHAQ, SFN, DMTN, ANKRD55, CDR2L
Complex 01788.1: MTRF1, MTMR2
Complex 01789.1: ENTR1, ODAD1, CAMSAP3
Complex 01790.1: DCLK1, DCX
Complex 01791.1: PRR5, KCTD16, KCTD12
Complex 01792.1: FYCO1, CCDC68
Complex 01793.1: SLC6A6, NMUR2, TAOK2
Complex 01794.1: GABRA5, GABRA3
Complex 01795.1: PDCD6, PEF1
Complex 01796.1: KLK1, ATP5MJ, HIGD2A
Complex 01797.1: REEP6, TMEM68
Complex 01798.1: ZNF284, ZNF738
Complex 01799.1: CSN2, MATCAP2
